Relations of Homo sapiens FAM200C in Comparative Toxicogenomics Database, through Pathway Commons
Pathway Commons computed the links between genes from records about chemicals. Many just mean that two genes share a chemical or a treatment in the cited papers.

FAM200C has its expression controlled by NOG [PMID 27188386].
FAM200C is affected by 17beta-estradiol [PMID 19167446, 31614463]; 2-palmitoylglycerol [PMID 37199045]; N(alpha)-methyl-L-tryptophan [PMID 31054353]; acrylamide [PMID 32763439]; aflatoxin M1 [PMID 30928695]; all-trans-retinoic acid [PMID 21934132, 33167477]; amphotericin B [PMID 28534445]; azathioprine [PMID 22623647]; benzo[a]pyrene [PMID 21632981, 24356939, 26238291, 27901495]; bisphenol F [PMID 31601247]; butanal [PMID 26079696]; calcitriol [PMID 16002434]; copper(II) sulfate [PMID 19549813]; coumestrol [PMID 19167446]; cyclosporin A [PMID 25562108, 27989131]; deoxynivalenol [PMID 24356939]; diazinon [PMID 24356939]; dicrotophos [PMID 28302478]; dorsomorphin [PMID 27188386]; fingolimod hydrochloride [PMID 24356939]; formaldehyde [PMID 23649840]; fulvestrant [PMID 31601247]; leflunomide [PMID 28988120]; methyl methanesulfonate [PMID 23649840]; methylmercury chloride [PMID 28001369].
FAM200C is affected by mycophenolic acid [PMID 24356939]; nickel atom [PMID 24768652, 25583101]; paracetamol [PMID 26690555]; phenylmercury acetate [PMID 26272509, 27188386]; prednisolone [PMID 24356939]; propanil [PMID 24356939]; quercetin [PMID 21632981]; sirolimus [PMID 24356939]; sunitinib [PMID 31533062]; tributylstannane [PMID 24356939]; trichostatin A [PMID 26272509, 27188386]; valproic acid [PMID 23179753, 24383497, 25192806, 26272509, 27188386, 28001369].